Relations of Homo sapiens SPATS2 in Comparative Toxicogenomics Database, through Pathway Commons

SPATS2 is affected by 2-methylcholine [PMID 21179406]; 2-palmitoylglycerol [PMID 37199045]; 4,4'-sulfonyldiphenol [PMID 31601247]; N(alpha)-methyl-L-tryptophan [PMID 31054353]; Resveratrol [PMID 23557933]; Zinc deficiency [PMID 22171008]; acrylamide [PMID 32763439]; benzo[a]pyrene [PMID 27901495]; bisphenol A [PMID 17989879, 31601247, 34947998]; ethyl methanesulfonate [PMID 23649840]; formaldehyde [PMID 23649840]; fulvestrant [PMID 31601247]; ivermectin [PMID 32959892]; lead(0) [PMID 37386098]; methyl methanesulfonate [PMID 23649840]; methylarsonous acid [PMID 23487506]; methylmercury chloride [PMID 28001369]; ribonucleotide; sodium arsenite [PMID 29044176, 30528433]; sunitinib [PMID 31533062]; urethane [PMID 28818685].